Schematic of the role of BDNF in the brain reward pathway associated with addiction
Brain-Derived Neurotrophic Factor and Neuropsychiatric Disorders. Anita E. Autry, et al. Pharmacol Rev. 2012 Apr;64(2):238-258. PMC3310485, F4

Schematic of the role of BDNF in the brain reward pathway associated with addiction. A, the brain reward pathway consists of the mesolimbic dopaminergic pathway that projects from the VTA to the NAc. The NAc also receives excitatory input from limbic regions, including the cortex, hippocampus, and amygdala. The NAc in turn sends GABAergic projections to the thalamus via the “direct” and “indirect” pathways. B, addictional research demonstrates that BDNF and TrkB signaling are enhanced in the NAc. Although BDNF mRNA levels are typically low in this area, BDNF may be secreted from limbic regions as well as the VTA. [Adapted from Bolaños CA and Nestler EJ (2004) Neurotrophic mechanisms in drug addiction. Neuromolecular Med 5:69–83. Copyright © 2004 Springer. Used with permission.]

Text mining of the figure suggests these Homo sapiens genes: TH, BDNF, TRB
